MNXR176611: tobramycin 6''-carbamoyltransferase

Reaction: carbamoyl phosphate (MNXM138) + tobramycin (MNXM95926) = nebramycin 5' (MNXM64297) + phosphate (MNXM9)
Mass and charge balanced.
Compounds:
- carbamoyl phosphate (MNXM138; chebi:58228), CH2NO5P, charge -2, SMILES [H]N([H])C(=O)OP(=O)([O-])[O-]
- tobramycin (MNXM95926; chebi:73678), C18H42N5O9, charge 5, SMILES [NH3+]C[C@H]1O[C@H](O[C@H]2[C@H](O)[C@@H](O[C@H]3O[C@H](CO)[C@@H](O)[C@H]([NH3+])[C@H]3O)[C@H]([NH3+])C[C@@H]2[NH3+])[C@H]([NH3+])C[C@@H]1O
- nebramycin 5' (MNXM64297; chebi:73679), C19H43N6O10, charge 5, SMILES NC(=O)OC[C@H]1O[C@H](O[C@@H]2[C@@H](O)[C@H](O[C@H]3O[C@H](C[NH3+])[C@@H](O)C[C@H]3[NH3+])[C@@H]([NH3+])C[C@H]2[NH3+])[C@H](O)[C@@H]([NH3+])[C@@H]1O
- phosphate (MNXM9; chebi:43474), HO4P, charge -2, SMILES [H]OP(=O)([O-])[O-]
EC numbers: 2.1.3.-

The same reaction in each source database:
- ModelSEED rxn23437 (tobramycin 6''-carbamoyltransferase; RXN-13168.c): Carbamoylphosphate + Tobramycin = Phosphate + Nebramycin factor 5'
